Uncharacterized transporter yfdV (yfdV, Z3635, UniProt P0AA51)

Organism: Escherichia coli K-12 MG1655
Location: Cell membrane; Multi-pass membrane protein (Potential)
General function: Involved in transmembrane transport
Specific function: Specific function unknown

Gene Ontology:
Component: cell part; integral to membrane; intrinsic to membrane; membrane part
Process: establishment of localization; transmembrane transport; transport

References:
PMID 11258796, PMID 11206551